Equation: (1S,2S)-1,2-dihydrobenzene-1,2-diol + NADP(+) = catechol + NADPH + H(+)
Left side:
- (1S,2S)-1,2-dihydrobenzene-1,2-diol [(1S,2S)-cyclohexa-3,5-diene-1,2-diol]: CHEBI:12855; formula C6H8O2, charge 0; SMILES O[C@H]1C=CC=C[C@@H]1O
- NADP(+) [NADP(3−)]: CHEBI:58349; formula C21H25N7O17P3, charge -3; SMILES NC(=O)c1ccc[n+]([C@@H]2O[C@H](COP(=O)([O-])OP(=O)([O-])OC[C@H]3O[C@@H](n4cnc5c(N)ncnc54)[C@H](OP(=O)([O-])[O-])[C@@H]3O)[C@@H](O)[C@H]2O)c1
Right side:
- catechol: CHEBI:18135; formula C6H6O2, charge 0; SMILES Oc1ccccc1O
- NADPH [NADPH(4−)]: CHEBI:57783; formula C21H26N7O17P3, charge -4; SMILES NC(=O)C1=CN([C@@H]2O[C@H](COP(=O)([O-])OP(=O)([O-])OC[C@H]3O[C@@H](n4cnc5c(N)ncnc54)[C@H](OP(=O)([O-])[O-])[C@@H]3O)[C@@H](O)[C@H]2O)C=CC1
- H(+) [hydron]: CHEBI:15378; formula H, charge 1; SMILES [H+]
Reaction SMILES (left to right): O[C@H]1C=CC=C[C@@H]1O.NC(=O)C1=CC=C[N+]([C@@H]2O[C@H](COP(=O)([O-])OP(=O)([O-])OC[C@H]3O[C@@H](N4C=NC5=C4N=CN=C5N)[C@H](OP(=O)([O-])[O-])[C@@H]3O)[C@@H](O)[C@H]2O)=C1>>OC1=C(O)C=CC=C1.NC(=O)C1=CN([C@@H]2O[C@H](COP(=O)([O-])OP(=O)([O-])OC[C@H]3O[C@@H](N4C=NC5=C4N=CN=C5N)[C@H](OP(=O)([O-])[O-])[C@@H]3O)[C@@H](O)[C@H]2O)C=CC1.[H+]
Status: approved, chemically balanced.

Literature: PMID:13651190, PMID:7766669

Enzyme classification: EC 1.3.1.20, trans-1,2-dihydrobenzene-1,2-diol dehydrogenase
Rhea entry RHEA:65220.
